Automatic matches of the figure's words to Homo sapiens gene names (unchecked): FMO1, ETF1, BMPR2, OLR1

Caption: In the early steps of the interaction, Trichoderma secreted MAMPs that triggered activation of signal transduction which modulated the expression of several genes. Among them, genes that have been previously shown to have a role in biosynthesis and response to JA, ethylene (Et; significant enrichment, FDR: P<0.01) and auxin (non-significant enrichment). Based on previously published data, we propose two main biological roles for the activation of those phyto-hormone related pathways in the plant-Trichoderma interaction: (i) colonization regulated by JA and ethylene, and (ii) lateral root formation regulated by JA and ethylene. Intermediate metabolites in the biosynthesis pathways are indicated by bold frame. Genes mediating the biosynthesis process are indicated without frame or marked in blue in case they show a significant (P<0.05) change in expression level upon Trichoderma colonization. Down-regulated genes are underlined. The model is based on the following published studies , , –, , – and the oxylipins pathway (based on KEGG pathways). Gene names are in conformity with TAIR annotation.
Paper: Trichoderma-Plant Root Colonization: Escaping Early Plant Defense Responses and Activation of the Antioxidant Machinery for Saline Stress Tolerance. Yariv Brotman, et al. PLoS Pathog. 2013 Mar;9(3):e1003221. PMC3597500, F2
Pathway figure: Trichoderma-Plant Root Colonization: Escaping Early Plant Defense Responses and Activation of the Antioxidant Machinery for Saline Stress Tolerance
